# hsa-miR-342-3p

Organism: Mus musculus
Source: miRTarBase
Content: experimentally tested microRNA to target interactions; genes are those of the organism named

Weak evidence from HITS-CLIP聽, PMID 24038734 (5):
- Rgs4 (regulator of G-protein signaling 4)
- Zdhhc22 (zinc finger, DHHC-type containing 22)
- Asah2 (N-acylsphingosine amidohydrolase 2)
- Klf6 (Kruppel-like transcription factor 6)
- Rnf152 (ring finger protein 152)
